Participants:
- 3',4',5'-O-trimethylmyricetin [3',4',5'-O-trimethylmyricetin 3,7-diolate]: CHEBI:194070; formula C18H14O8, charge -2; SMILES COc1cc(-c2oc3cc([O-])cc(O)c3c(=O)c2[O-])cc(OC)c1OC
- S-adenosyl-L-methionine [S-adenosyl-L-methionine zwitterion]: CHEBI:59789; formula C15H23N6O5S, charge 1; SMILES C[S+](CC[C@H]([NH3+])C(=O)[O-])C[C@H]1O[C@@H](n2cnc3c(N)ncnc32)[C@H](O)[C@@H]1O
- 7,3',4',5'-O-tetramethylmyricetin [7,3',4',5'-O-tetramethylmyricetin 3-olate]: CHEBI:194071; formula C19H17O8, charge -1; SMILES COc1cc(O)c2c(=O)c([O-])c(-c3cc(OC)c(OC)c(OC)c3)oc2c1
- S-adenosyl-L-homocysteine [S-adenosyl-L-homocysteine zwitterion]: CHEBI:57856; formula C14H20N6O5S, charge 0; SMILES Nc1ncnc2c1ncn2[C@@H]1O[C@H](CSCC[C@H]([NH3+])C(=O)[O-])[C@@H](O)[C@H]1O
Reaction SMILES (left to right): COC1=CC(C2=C([O-])C(=O)C3=C(C=C([O-])C=C3O)O2)=CC(OC)=C1OC.C[S+](CC[C@H]([NH3+])C(=O)[O-])C[C@H]1O[C@@H](N2C=NC3=C2N=CN=C3N)[C@H](O)[C@@H]1O>>COC1=CC2=C(C(=O)C([O-])=C(C3=CC(OC)=C(OC)C(OC)=C3)O2)C(O)=C1.NC1=NC=NC2=C1N=CN2[C@@H]1O[C@H](CSCC[C@H]([NH3+])C(=O)[O-])[C@@H](O)[C@H]1O
Status: approved, chemically balanced.

Enzymes curated in Swiss-Prot (2 proteins, 2 organisms):
- Solanum habrochaites (Wild tomato) (Lycopersicon hirsutum): MOMT2, Myricetin 7/4'-O-methyltransferase 2 (F2YTN5; physiological direction left-to-right; experimental; PMID:21343428)
- Solanum lycopersicum (Tomato) (Lycopersicon esculentum): MOMT2, Myricetin 7/4'-O-methyltransferase 2 (A0A3Q7GYG2; physiological direction left-to-right; by similarity)

Literature: PMID:21343428

These participants make up RHEA:74739: 3',4',5'-O-trimethylmyricetin + S-adenosyl-L-methionine = 7,3',4',5'-O-tetramethylmyricetin + S-adenosyl-L-homocysteine
Gene Ontology function: GO:0102439 3',4',5'-trimethylmyricetin 7-O-methyltransferase activity
Cross-references: MetaCyc RXN-13916
